Compound: Isoxanthopterin
KEGG compound C03975
Also called: 2-Amino-4,7-dihydroxypteridine

Properties:
Formula: C6H5N5O2
Exact mass: 179.0443
Mol weight: 179.14

Reactions:
Pterin + Oxygen <=> Isoxanthopterin (R02816, EC 1.17.3.1)

Cross-references:
CAS: 529-69-1
PubChem: 6694
ChEBI: 16713
PDB-CCD: 7PD[PDBj]
NIKKAJI: J102.690I
